Organism: Pyrenophora tritici-repentis (strain Pt-1C-BFP) (Wheat tan spot fungus) (Drechslera tritici-repentis)

Sub-pathway: all-trans-phytoene from geranylgeranyl diphosphate
Step 1 of 1: Bifunctional lycopene cyclase/phytoene synthase, gene PTRG_07366, UniProt B2WAQ3, EC 5.5.1.19, 2.5.1.32
  all-trans-lycopene = gamma-carotene [RHEA:32219]
  gamma-carotene = all-trans-beta-carotene [RHEA:32239]
  2 (2E,6E,10E)-geranylgeranyl diphosphate => 15-cis-phytoene + 2 diphosphate [RHEA:34475]
  2 (2E,6E,10E)-geranylgeranyl diphosphate => (1R,2R,3R)-prephytoene diphosphate + diphosphate [RHEA:22296]
  (1R,2R,3R)-prephytoene diphosphate => 15-cis-phytoene + diphosphate [RHEA:34479]
  Location: Membrane; Multi-pass membrane protein
  Evidence for the pathway: by similarity

Pathway: phytoene biosynthesis (carotenoid biosynthesis) in Pyrenophora tritici-repentis (strain Pt-1C-BFP) (Wheat tan spot fungus) (Drechslera tritici-repentis).
